Automatic matches of the figure's words to Homo sapiens gene names (unchecked): G6PD, TSC2, TSC1, RHEB, ULK1, EIF4B

Caption: Signaling of AMPK and AKT on the ROS homeostasis via mTOR and FOXO regulation: Under metabolic stress, AMPK inhibits mTOR mainly via two ways:phosphorylates TSC2 at Ser-1387 which stimulates the TSC1-TSC2 complex to inhibit Rheb’s ability to activate mTOR; phosphorylates Raptor at Ser-792/Ser-722 to inhibit mTOR1. AKT activates mTOR reversely: AKT phosphorylates TSC2 at another site and activates mTOR via Rheb; AKT phosphorylates PRAS40 to inhibit its ability to suppress mTOR. Activated mTOR in turn promotes protein synthesis through S6K1 and 4E-BP1. AMPK phosphorylates FOXO, promoting the translocation to nucleus. AMPK also facilitates FOXO acetylation and enhances its transcriptional activity of antioxidant genes: SOD, Catalase, Sestrin. Additionally, AMPK promotes NADPH production via the PPP. On the other hand, AKT phosphorylates FOXO and leads to the translocation from the nucleus to the cytoplasm. By ubiquitination of FOXO, AKT leads to its degradation in cytoplasm
Paper: ROS signaling under metabolic stress: cross-talk between AMPK and AKT pathway. Yang Zhao, et al. Mol Cancer. 2017;16:79. PMC5390360, F3
Pathway figure: ROS signaling under metabolic stress: cross-talk between AMPK and AKT pathway.
